One subsystem of iAM_Pk459, a genome-scale metabolic model of Plasmodium knowlesi strain H: 1 reaction and 2 genes.
The model file names no subsystems; reactions are grouped by the subsystem or pathway that their identifiers have in BiGG, VMH, KEGG or MetaCyc, so a group may be only a fragment of its pathway.

1. Triosephosphate isomerase, EC 5.3.1.1
   Dihydroxyacetone phosphate <-> Glyceraldehyde 3-phosphate  (chloroplast)
   Genes: PKNH_1242400 or PKNH_0822700

Genes: PKNH_1242400, PKNH_0822700

Subsystem: Glycolysis / Gluconeogenesis;Carbon fixation